Compound: N-(4-Oxoglutaryl)-L-cysteinylglycine
KEGG compound C21858
Also called: Deaminated glutathione

Properties
- Formula: C10H14N2O7S
- Exact mass: 306.0522
- Mol weight: 306.29

Reactions
- N-(4-Oxoglutaryl)-L-cysteinylglycine + H2O <=> 2-Oxoglutarate + Cys-Gly (R12024, EC 3.5.1.128)

Cross-references
- PDB-CCD: KGT[PDBj]
